Pathway figure: Integration of actions of PKD1 and PKD3 in cardiac energy metabolism—a hypothetical scheme
Paper: Acute and Chronic Effects of Protein Kinase-D Signaling on Cardiac Energy Metabolism. Ozlenen Simsek Papur, et al. Front Cardiovasc Med. 2018;5:65. PMC5999788, F2
Text mining of the figure suggests these Homo sapiens genes: CD36, GANAB, PKD1, HDAC7, HDAC5, SRC

Caption: Integration of actions of PKD1 and PKD3 in cardiac energy metabolism—a hypothetical scheme. Several stimuli induce activation of PKDs in cardiomyocytes. Endothelin, growth factors and α-adrenergic agonists activate distinct members of the family of G protein-coupled receptors (GPCR), leading to sarcolemmal phospholipase C activation and subsequent increases in diacylglycerol (DAG) and Ca2+. DAG, as part of the canonical PKD1 activation pathway, binds to PKD1 thereby bringing it to the sarcolemma for further activation by PKCs. From there, the activated PKD1 migrates either to the nucleus or to endosomes. Please note that the sarcolemmal activation step of the cytoplasmic PKD1 pool is not displayed. In the nucleus, PKD1 phosphorylates the histone deacetylases (HDAC)5 and HDAC7. HDAC5 phosphorylation results in release and activation of the hypertrophic transcription factor MEF2. HDAC7 phosphorylation leads to binding to and inhibition of FOXO1, thereby depressing CD36 expression and cellular fatty acid uptake. In the cytosol, DAG stimulates PKD1 to migrate to the endosomes to acutely stimulate GLUT4 translocation and glucose uptake. Increased Ca2+ stimulates calcineurin-induced upregulation of PKD3 and activation of three additional hypertrophic transcription factors (GATA, NFAT, and NKx). PKD3 also regulates sarcolemmal GLUT1 localization. An increase in physical work (contractile activity) increases mitochondrial formation of ROS as by-product of elevated oxidative phosphorylation flux. DAPK migrates to the endosomes to activate the endosomally resident PKD1 pool to initiate vesicle-mediated GLUT4 translocation. DAPK, as well as Abl/Src may stimulate phosphorylation of myofilament proteins thereby further stimulating contractile activity. mROS production activates the Ser/Thr-kinase DAPK and the Tyr-kinases Abl and Src. For clarity, the effects of the PKD are divided into acute (signaling, metabolism and contraction; left part of figure) and chronic (nuclear; right part of figure). It is of importance to note that PKD1 and PKD3 integrate cardiac metabolism with contraction and also with remodeling. In case of integration of metabolism with contraction (as occurs upon an acute increase in workload), PKD1 activation ensures that the increase in contractility occurs hand in hand with increased glucose uptake. If the workload transcends from acute into chronic (as occurs upon chronic pressure overload), the PKDs are also needed for integration of metabolism with remodeling. Specifically, chronically elevated GLUT4 translocation and elevated GLUT1 expression together lead to increased glucose uptake and subsequent O-GlcNAcylation of myocellular proteins including the hypertrophic transcription factors. Together, the PKD1/PKD3-mediated direct activation of the transcription factors and the PKD1/PKD3 mediated O-GlcNAcylation and further activation of the transcription factors may lead to full-blown hypertrophic cardiac remodeling.
